LMNB2 (lamin B2)
Signalling relations curated in SPIKE. Organism: Homo sapiens.

Member of: Lamins (family)
Interacts with: AIRE (IP) [PMID 20085707]; HLA-B (IP) [PMID 17353931]; BCAR3 (IP) [PMID 17353931]; ATG12 (IP) [PMID 17353931]